Causal activity model. Organism: Saccharomyces cerevisiae S288C.

1. activity of AEP3 [PMID 14742425]
   is causally upstream of or within step 2 (mRNA metabolic process) [PMID 14742425]

2. mRNA metabolic process
   occurs in: extrinsic component of matrix side of mitochondrial inner membrane [PMID 14742425]

Gene products: AEP3

Model: enabled by AEP3 Scer